SynGO synapse annotation of Syne1
Organism: Rattus norvegicus
Type: Gene Ontology causal activity model
Rationale: Fig.3: "Thus, the immunoEM confirms the immunofluorescence data and demonstrates that in vivo CPG2 is concentrated in the postsynaptic site of excitatory synapses and is localized to a distinct synaptic subdomain, lateral to and beneath the PSD." Fig.4: "Thus, the immunoEM staining pattern is consistent with our immunofluorescence finding that CPG2 is colocalized with clathrin in the postsynaptic endocytic zone and suggests that it may be involved in the endocytosis of glutamate receptors.". Experimental description: "Embryonic medium-density hippocampal cultures were made as described (Brewer et al., 1993)". This reference paper uses rats, and the cortical cultures were also made from rat; "For postnatal high-density cortical cultures, cortices from P1 rats were plated onto poly-D-lysine and laminin-coated 6 cm dishes at 1.5 × 106 cells per dish in Neurobasal A medium (Invitrogen), supplemented with 0.5 mM L-glutamine and B27." "Mouse monoclonal anti-CPG2 antibody 200A6.1 (IgG1) was generated against the peptide RKLESTLTGLEQSRERQERR (ResGen)" Which refers to sigma Anti-SYNE1 Antibody, clone 200A6, MABN857. Which in turn links to uniprot ID Q63128 (supposed brain-specific splice variant of SYNE1)

Annotated activities:
1. activity of Syne1 [cell-based assay, confocal microscopy, electron microscopy, immunodetection assay: PMID 15541315]
   occurs in: postsynaptic endocytic zone (part of glutamatergic synapse (part of hippocampal formation)) [PMID 15541315]

Gene products: Syne1